MNXR163674: L-galactono-1,4-lactone:ferricytochrome-c oxidoreductase

Reaction: L-galactono-1,4-lactone + 4 Ferricytochrome c = L-dehydroascorbic acid + 4 H(+) + 4 Ferrocytochrome c
Mass and charge balanced.
Compounds:
- L-galactono-1,4-lactone (MNXM1105119; chebi:17464), C6H10O6, charge 0, SMILES O=C1O[C@H]([C@@H](O)CO)[C@@H](O)[C@@H]1O
- Ferricytochrome c (MNXM731952; keggC:C00125), C42H44FeN8O8S2*4, charge 1, SMILES [*]NC(=O)[C@H](CSC(C)C1=C(C)/C2=C/C3=C(C(C)SC[C@H](NC([*])=O)C(=O)N[*])C(C)=C4/C=C5\N=C(/C=C6C(/CCC(=O)O)=C(C)/C(=C/C1=N2)N/6[Fe+]N43)C(CCC(=O)O)=C5C)NC([*])=O
- L-dehydroascorbic acid (MNXM1108062; chebi:27956), C6H6O6, charge 0, SMILES O=C1O[C@H]([C@@H](O)CO)C(=O)C1=O
- H(+) (MNXM1; mnx:PROTON), H, charge 1, SMILES [H+]
- Ferrocytochrome c (MNXM731957; keggC:C00126), C42H44FeN8O8S2*4, charge 0, SMILES [*]NC(=O)[C@H](CSC(C)C1=C(C)/C2=C/C3=C(C(C)SC[C@H](NC([*])=O)C(=O)N[*])C(C)=C4/C=C5\N=C(/C=C6C(/CCC(=O)O)=C(C)/C(=C/C1=N2)N/6[Fe]N43)C(CCC(=O)O)=C5C)NC([*])=O
EC numbers: 1.3.2.3 (L-galactonolactone dehydrogenase)

The same reaction in each source database:
- KEGG R12144 (L-galactono-1,4-lactone:ferricytochrome-c oxidoreductase): L-Galactono-1,4-lactone + 4 Ferricytochrome c <=> Dehydroascorbate + 4 Ferrocytochrome c + 4 H+
